Reaction: NH4(+) + 3-phenylpyruvate + H2O2 = O2 + L-phenylalanine + H2O
Mass and charge balanced.
Compounds:
- NH4(+) (MNXM729302; chebi:28938), H4N, charge 1, SMILES [H][N+]([H])([H])[H]
- 3-phenylpyruvate (MNXM730221; chebi:18005), C9H7O3, charge -1, SMILES O=C([O-])C(=O)CC1=CC=CC=C1
- H2O2 (MNXM732620; chebi:16240), H2O2, charge 0, SMILES [H]OO[H]
- O2 (MNXM735438; chebi:15379), O2, charge 0, SMILES O=O
- L-phenylalanine (MNXM741664; chebi:58095), C9H11NO2, charge 0, SMILES [NH3+][C@@H](CC1=CC=CC=C1)C(=O)[O-]
- H2O (WATER; mnx:WATER), H2O, charge 0, SMILES [H]O[H]

The same reaction in each source database:
- BiGG: Hydrogen peroxide + Ammonium + Phenylpyruvate = H2O H2O + O2 O2 + L-Phenylalanine
- KEGG: L-Phenylalanine + H2O + Oxygen <=> Phenylpyruvate + Ammonia + Hydrogen peroxide
- MetaCyc: L-phenylalanine + dioxygen + H2O => 3-phenyl-2-oxopropanoate + ammonia + hydrogen peroxide + H+
- Rhea: L-phenylalanine + O2 + H2O = 3-phenylpyruvate + H2O2 + NH4(+)
- SABIO-RK: H2O + L-Phenylalanine + O2 = NH3 + H2O2 + Phenylpyruvate
- ModelSEED: H2O + O2 + L-Phenylalanine = NH3 + H2O2 + Phenylpyruvate

Names: L-Phenylalanine oxidase; L-phenylalanine:oxygen oxidoreductase (deaminating); L-Phenylalanine:oxygen oxidoreductase (deaminating); R00689; L-amino-acid oxidase
EC numbers: 1.4.3.2 (L-amino-acid oxidase)
Source identifiers: BiGG PHEOX, KEGG R00689, MetaCyc RXN-17130, Rhea 61240, SABIO-RK 1069, ModelSEED rxn00488
MetaNetX MNXR140658
